Reaction: NAD+ + 2'-Deoxymugineic acid <-> NADH + H+ + 3''-Deamino-3''-oxonicotianamine (SABIO-RK)